MNXR101875: NADH dehydrogenase (demethylmenaquinone-8 & 2.8 protons)

Reaction: 14 PMF (MNXM01) [side 1] + 5 NADH (MNXM10) [side 1] + 5 H(+) (MNXM1) [side 1] + 5 2-demethylmenaquinone-8 (MNXM2178) [side 1] = 14 PMF (MNXM01) [side 2] + 5 2-demethylmenaquinol-8 (MNXM558) [side 1] + 5 NAD(+) (MNXM8) [side 1]
Mass and charge balanced. Transport between compartments.
Compounds:
- PMF (MNXM01; mnx:PMF), H, charge 1, SMILES [H+]
- NADH (MNXM10; chebi:57945), C21H27N7O14P2, charge -2, SMILES NC(=O)C1=CN([C@@H]2O[C@H](COP(=O)([O-])OP(=O)([O-])OC[C@H]3O[C@@H](N4C=NC5=C4N=CN=C5N)[C@H](O)[C@@H]3O)[C@@H](O)[C@H]2O)C=CC1
- H(+) (MNXM1; mnx:PROTON), H, charge 1, SMILES [H+]
- 2-demethylmenaquinone-8 (MNXM2178; chebi:48455), C50H70O2, charge 0, SMILES CC(C)=CCC/C(C)=C/CC/C(C)=C/CC/C(C)=C/CC/C(C)=C/CC/C(C)=C/CC/C(C)=C/CC/C(C)=C/CC1=CC(=O)C2=CC=CC=C2C1=O
- 2-demethylmenaquinol-8 (MNXM558; chebi:61873), C50H72O2, charge 0, SMILES CC(C)=CCC/C(C)=C/CC/C(C)=C/CC/C(C)=C/CC/C(C)=C/CC/C(C)=C/CC/C(C)=C/CC/C(C)=C/CC1=CC(O)=C2C=CC=CC2=C1O
- NAD(+) (MNXM8; chebi:57540), C21H26N7O14P2, charge -1, SMILES NC(=O)C1=CC=C[N+]([C@@H]2O[C@H](COP(=O)([O-])OP(=O)([O-])OC[C@H]3O[C@@H](N4C=NC5=C4N=CN=C5N)[C@H](O)[C@@H]3O)[C@@H](O)[C@H]2O)=C1
EC numbers: 1.6.5.3 (Transferred entry: 7.1.1.2)

The same reaction in each source database:
- BiGG NADH8 (NADH dehydrogenase (demethylmenaquinone-8 & 2.8 protons)): 2-Demethylmenaquinol 8 [cytosol] + Nicotinamide adenine dinucleotide [cytosol] + 2.8 H+ [extracellular] = 2-Demethylmenaquinone 8 [cytosol] + 3.8 H+ [cytosol] + Nicotinamide adenine dinucleotide - reduced [cytosol]
- ModelSEED rxn10124 (NADH dehydrogenase (demethylmenaquinone-8 & 2.8 protons); NADH8): NADH [inside] + 3.8 H+ [inside] + 2-Demethylmenaquinone 8 [inside] = NAD [inside] + 2.8 H+ [outside] + 2-Demethylmenaquinol 8 [inside]
